# L13_leader - Lactobacillaceae

Organism: Lactobacillaceae
Source: RegPrecise 3
Regulator type: RNA regulatory element
Genomes: Leuconostoc mesenteroides subsp. mesenteroides ATCC 8293 (2 genes); Lactobacillus plantarum WCFS1 (2 genes); Lactobacillus johnsonii NCC 533 (2 genes); Lactobacillus acidophilus NCFM (2 genes); Pediococcus pentosaceus ATCC 25745 (2 genes); Lactobacillus sakei subsp. sakei 23K (2 genes); Lactobacillus delbrueckii subsp. bulgaricus ATCC BAA-365 (2 genes); Lactobacillus casei ATCC 334 (2 genes); Lactobacillus salivarius subsp. salivarius UCC118 (2 genes); Lactobacillus brevis ATCC 367 (2 genes); Lactobacillus helveticus DPC 4571 (2 genes); Lactobacillus reuteri JCM 1112 (2 genes); Lactobacillus rhamnosus GG (2 genes)

Regulated gene orthologs, most conserved first:
- rplM (LSU ribosomal protein L13p (L13Ae)): 13 of 13 genomes (LEUM_0230, lp_1077, LJ0367, LBA0323, PEPE_1386, LSA1722, LBUL_0382, LSEI_2463, LSL_1403, LVIS_1658, lhv_0343, LAR_1362, LGG_02448)
- rpsI (SSU ribosomal protein S9p (S16e)): 13 of 13 genomes (LEUM_0231, lp_1078, LJ0368, LBA0324, PEPE_1385, LSA1721, LBUL_0383, LSEI_2462, LSL_1402, LVIS_1657, lhv_0344, LAR_1361, LGG_02447)

Biological process: Ribosome biogenesis
Regulator family: RF00555
